MNXR112325: R08831

Reaction: 3-Methoxytyramine-betaxanthin (MNXM10820) + H(+) (MNXM1) + H2O (WATER) = 3-methoxytyramine (MNXM3848) + betalamic acid (MNXM732452)
Mass and charge balanced.
Compounds:
- 3-Methoxytyramine-betaxanthin (MNXM10820; chebi:81319), C18H20N2O6, charge 0, SMILES COC1=C(O)C=CC(CC/N=C\C=C2\C=C(C(=O)O)N[C@H](C(=O)O)C2)=C1
- H(+) (MNXM1; mnx:PROTON), H, charge 1, SMILES [H+]
- H2O (WATER; mnx:WATER), H2O, charge 0, SMILES [H]O[H]
- 3-methoxytyramine (MNXM3848; chebi:192089), C9H14NO2, charge 1, SMILES COC1=CC(CC[NH3+])=CC=C1O
- betalamic acid (MNXM732452; chebi:27483), C9H9NO5, charge 0, SMILES O=C/C=C1/C=C(C(=O)O)N[C@H](C(=O)O)C1

The same reaction in each source database:
- KEGG R08831: 3-Methoxytyramine + Betalamic acid <=> 3-Methoxytyramine-betaxanthin + H2O
- MetaCyc RXN-8567: 3-methoxytyramine + betalamate => H+ + betaxanthin + H2O
- ModelSEED rxn15811 (R08831): 3-Methoxytyramine + Betalamic acid = H2O + 3-Methoxytyramine-betaxanthin
